Organism: Mus musculus
Source: miRTarBase
Content: experimentally tested microRNA to target interactions; genes are those of the organism named

Weak evidence from HITS-CLIP聽, PMID 24038734 (1):
- Synpo (synaptopodin)

microRNA: hsa-miR-708-3p
